SB 271046
organism not stated, Comparative Toxicogenomics Database, MeSH C117443

Interactions in context:
- SB 271046 binds to and results in decreased activity of HTR6 protein (PMID 20426879)
